Reaction: Dag hs 20 4 20 4 + phosphate = Pa hs 20 4 20 4 + H2O
Not balanced or not checked.
Compounds:
- Dag hs 20 4 20 4 (MNXM146141; biggM:dag_hs_20_4_20_4)
- phosphate (MNXM9; chebi:43474), HO4P, charge -2, SMILES [H]OP(=O)([O-])[O-]
- Pa hs 20 4 20 4 (MNXM147258; biggM:pa_hs_20_4_20_4)
- H2O (WATER; mnx:WATER), H2O, charge 0, SMILES [H]O[H]

The same reaction in each source database:
- BiGG: Phosphate + Dag hs 20 4 20 4[c] = H2O H2O + Pa hs 20 4 20 4[c]

Names: PPAP 20 4 20 4

Source identifiers: BiGG PPAP_20_4_20_4
MetaNetX MNXR103090
